A KEGG ortholog group

Reactions catalysed:
Agmatine + H2O <=> Putrescine + Urea (R01157)

Pathways:
Arginine and proline metabolism (map00330)
Metabolic pathways (map01100)
Biosynthesis of secondary metabolites (map01110)

Modules:
Polyamine biosynthesis, arginine => agmatine => putrescine => spermidine (M00133)

Functional classification:
Enzymes > 3. Hydrolases > 3.5  Acting on carbon-nitrogen bonds, other than peptide bonds > 3.5.3  In linear amidines > 3.5.3.11  this ortholog

This ortholog is agmatinase.
KEGG ortholog K01480
Symbol: speB
EC: 3.5.3.11

Genes in model organisms:
Homo sapiens (human): AGMAT
Escherichia coli K-12 MG1655: speB
Bacillus subtilis subsp. subtilis 168: speB
Rattus norvegicus (rat): Agmat
Synechocystis sp. PCC 6803: speB

Cross-references:
COG: COG0010
GO: 0008783

References:
Szumanski MB and Boyle SM. Influence of cyclic AMP, agmatine, and a novel protein encoded by a flanking gene on speB (agmatine ureohydrolase) in Escherichia coli. J Bacteriol 174:758-64 (1992) PMID:1310091
